Bmp2k: innate immunity interactions
Curated in InnateDB. Organism: Mus musculus.

- Rela interacts with Bmp2k (physical association; Bmp2k dna). chromatin immunoprecipitation assay, macrophage, bone marrow, PMID 23932714